Kinetic measurements of one enzymatic reaction
Ovis aries: 2-oxoaldehyde dehydrogenase (NADP+) (EC 1.2.1.49). Source: Alpha-keto aldehyde dehydrogenase, an enzyme that catalyzes the enzymic oxidation of methylglyoxal to pyruvate (PMID 4383524).
  - forward direction; tissue liver; rate law Michaelis-Menten; pH 8.5, 30 °C; concentration(NADP+) 0.00052 M, concentration(Hydroxypyruvaldehyde) 0.0008 to 0.004 M, concentration(unknown compound) 0.1 mg/ml, Km(Hydroxypyruvaldehyde) 0.0009 M, Vmax 1.217e-06 mol s^-1 g^-1

Reaction: H2O + NADP+ + Hydroxypyruvaldehyde <-> H+ + NADPH + 3-Hydroxypyruvate (SABIO-RK)